Glycogen degradation (amylase)
KEGG network element N00720, Homo sapiens
Type: Reference

[Definition]
Glycogen -- AMY >> (MGAM,GAA,GANC) -> Glc

[Steps]
1. Glycogen (Starch) is converted or moved to Glc (D-Glucose) by AMY (AMY1A, AMY1B, AMY1C, AMY2A, AMY2B), then (MGAM,GAA,GANC) (MGAM, MGAM2, GAA, GANC).

[Metabolites]
- Glycogen (C00369)
- D-Glucose (C00031)

[Genes]
- AMY1A; amylase alpha 1A (salivary) (GeneID 276)
- AMY1B; amylase alpha 1B (salivary) (GeneID 277)
- AMY1C; amylase alpha 1C (salivary) (GeneID 278)
- AMY2A; amylase alpha 2A (pancreatic) (GeneID 279)
- AMY2B; amylase alpha 2B (pancreatic) (GeneID 280)
- MGAM; maltase-glucoamylase (GeneID 8972)
- MGAM2; maltase-glucoamylase 2 (putative) (GeneID 93432)
- GAA; glucosidase alpha, acid (GeneID 2548)
- GANC; glucosidase alpha, neutral C (GeneID 2595)

[Network maps]
- Glycogen metabolism (nt06017)

[Pathways]
- Starch and sucrose metabolism (hsa00500)
